# 3-methyl-2-oxobutanoate hydroxymethyltransferase (panB, PA4729); also called Ketopantoate hydroxymethyltransferase, KPHMT

Organism: Pseudomonas aeruginosa PAO1
Location: Cytoplasm (Potential)
General function: Involved in 3-methyl-2-oxobutanoate hydroxymethyltransferase activity
Specific function: Catalyzes the reversible reaction in which hydroxymethyl group from 5,10-methylenetetrahydrofolate is tranferred onto alpha-ketoisovalerate to form ketopantoate

## Reactions
a-Ketoisovaleric acid + 5,10-Methylene-THF + Water => Tetrahydrofolic acid + 2-dehydropantoate + 2-Dehydropantoate

## Metabolites
2-Dehydropantoate; 5,10-Methylene-THF; a-Ketoisovaleric acid; alpha-Ketoisovaleric acid; Tetrahydrofolic acid; Water

## Gene Ontology
Function: 3-methyl-2-oxobutanoate hydroxymethyltransferase activity; catalytic activity; glycine hydroxymethyltransferase activity; hydroxymethyl-, formyl- and related transferase activity; methyltransferase activity; transferase activity; transferase activity, transferring one-carbon groups
Process: cellular metabolic process; coenzyme biosynthetic process; coenzyme metabolic process; cofactor metabolic process; metabolic process; pantothenate biosynthetic process